Enzyme: Transferred to 1.1.99.18
EC 1.1.3.25
Class: Oxidoreductases > Acting on the CH-OH group of donors > With oxygen as acceptor

Comment:
Transferred entry: cellobiose oxidase. Now included with EC 1.1.99.18, cellobiose dehydrogenase (acceptor)

History:
EC 1.1.3.25 created 1986, deleted 2005
